A compound

## Properties
  Formula: C18H18N6O8S3
  Exact mass: 542.0348
  Mol weight: 542.5659

Name of this compound: Cefonicid
KEGG compound C06882

## Comment
  Same as: D07644

## Cross-references
  CAS: 61270-58-4
  PubChem: 9099
  ChEBI: 3491
  NIKKAJI: J18.085H
